A KEGG ortholog group

Functional classification
* KEGG Orthology (KO) > Brite Hierarchies > Protein families: genetic information processing > Transcription factors
* KEGG Orthology (KO) > Brite Hierarchies > Protein families: genetic information processing > Ubiquitin system
* Transcription factors > Eukaryotic type > Zinc finger > CXXC CpG-binding proteins
* Ubiquitin system > Ubiquitin ligases (E3) > Multi subunit Ring-finger type E3 > SCF complex > Target recognizing subunit (F-box)

Name of this ortholog: F-box and leucine-rich repeat protein 19
KEGG ortholog K10285
Symbol: FBXL19

Genes in model organisms
* Homo sapiens (human): FBXL19
* Mus musculus (house mouse): Fbxl19
* Rattus norvegicus (rat): Fbxl19
* Danio rerio (zebrafish): fbxl19

References
* Xu C et al. DNA Sequence Recognition of Human CXXC Domains and Their Structural Determinants. Structure 26:85-95.e3 (2018) PMID:29276034
